ACTN2: pathway-derived functional interactions
Reactome functional interaction network. Organism: Homo sapiens.

- ACTN2 acts on [catalysis] HRAS, KRAS, NRAS.
- ACTN2 acts on and is acted on by [activation, catalysis] GRIA1, GRIA2.
- ACTN2 acts on and is acted on by [activation] GRIA3, GRIA4.
- ACTN2 is acted on by [catalysis, same complex, shared input] MYH3, MYH6, MYH8, MYL1, MYL2, MYL3, MYL4, PTK2, PTK2B.
- ACTN2 is acted on by [catalysis] SRC.
- ACTN2 is acted on by [expression control] EP300.
- ACTN2 is functionally linked, without direction, to [same complex, same reaction] CALM3.
- ACTN2 is functionally linked, without direction, to [same complex, shared input] ACTB, ACTBL2, ACTG1, CAMK2A, CAMK2B, CAMK2D, CAMK2G, COL10A1, COL11A1, COL11A2, COL12A1, COL13A1, COL14A1, COL15A1, COL16A1, COL17A1, COL1A1, COL1A2, COL20A1, COL27A1, COL2A1, COL3A1, COL4A1, COL4A2, COL4A3, COL4A4, COL4A5, COL4A6, COL5A1, COL5A2, COL5A3, COL6A1, COL6A2, COL6A3, COL8A1, COL8A2, COL9A1, COL9A2, COL9A3, DLG1, DLG2, DLG3, DLG4, DMBT1, FLNA, FLNB, FN1, GRIN1, GRIN2A, GRIN2B, ITGA1, ITGA10, ITGA11, ITGA2, ITGA2B, ITGA3, ITGA4, ITGA5, ITGA6, ITGA7, ITGA8, ITGA9, ITGAD, ITGAE, ITGAL, ITGAM, ITGAV, ITGAX, ITGB1, ITGB2, ITGB4, ITGB5, ITGB6, ITGB7, ITGB8, ITGBL1, KIRREL1, LAMA1, LAMA2, LAMA3, LAMA4, LAMA5, LAMB1, LAMB2, LAMB3, LAMB4, LAMC1, LAMC2, LAMC3, LRRC7, NEFL, NPHS1, NTN4, RASGRF1, RASGRF2, VCL.
- ACTN2 is functionally linked, without direction, to [same complex] DES, DMD, MYBPC1, MYBPC2, MYBPC3, NEB, TCAP, TMOD1, TNNC1, TNNC2, TNNI1, TNNI2, TNNI3, TNNT1, TNNT2, TNNT3, TPM1, TPM2, TPM3, TPM4, TTN, VIM.
- ACTN2 is functionally linked, without direction, to [shared input] LIMS1, PARVA, PARVB.
- ACTN2 is inhibited by (-) [inhibition] ERBB4, NRG1.